Pentose phosphate pathway in Burkholderia pseudomallei (strain 1106a)

Class: Carbohydrate degradation

Sub-pathway: D-ribose 5-phosphate from D-ribulose 5-phosphate (non-oxidative stage)
Step 1 of 1: Ribose-5-phosphate isomerase A, gene rpiA (BURPS1106A_1820), UniProt A3NUR6, EC 5.3.1.6
  aldehydo-D-ribose 5-phosphate = D-ribulose 5-phosphate [RHEA:14657]
  Evidence for the pathway: by sequence model

Sub-pathway: D-glyceraldehyde 3-phosphate and beta-D-fructose 6-phosphate from D-ribose 5-phosphate and D-xylulose 5-phosphate (non-oxidative stage)
Step 2 of 3: Transaldolase, gene tal (BURPS1106A_1174), UniProt A3NSY2, EC 2.2.1.2
  D-sedoheptulose 7-phosphate + D-glyceraldehyde 3-phosphate = D-erythrose 4-phosphate + beta-D-fructose 6-phosphate [RHEA:17053]
  Location: Cytoplasm
  Evidence for the pathway: by sequence model
